Pathway figure: Unusual Case of Porcupine
Paper: The Unusual Case of Porcupine. Lawrence Lum, et al. Science. ;337(6097):922-923. PMC4314091, F1
Text mining of the figure suggests these Homo sapiens genes: CTNNB1, LRP5, LRP6, APC, RNF43, TEF

Caption: Two chemical genetic strategies have identified small molecules that inhibit Wnt signaling. Certain cancers have mutations in constituents of the pathway. Apc, adenomatous polyposis coli; Tcf, T cell factor; Lef, lymphoid enhancer binding factor; Fzd, Frizzled; Lkb1, liver kinase B1; Rnf43, ring finger protein 43; Lrp5/6, LDL-related proteins 5/6; β-cat, β-catenin.
